Organism: Homo sapiens
Source: CORUM
Cell line: Sf9 cells
Purification: coimmunoprecipitation
Reference: PMID 25733868

Subunits (3):
- GNAS (GNAS complex locus): Guanine nucleotide-binding protein G(s) subunit alpha isoforms short
- GNG11 (G protein subunit gamma 11): Guanine nucleotide-binding protein G(I)/G(S)/G(O) subunit gamma-11
- GNB3 (G protein subunit beta 3): Guanine nucleotide-binding protein G(I)/G(S)/G(T) subunit beta-3

Complex: Heterotrimeric G protein complex (GNAS-L, GNB3, GNG11)
GNAS is alternatively spliced, the variant in this complex is GNAS-L.
Synonyms: GNAS-L-GNB3-GNG11 complex; G protein alpha-beta-gamma trimer; G-protein alpha(s)-L-beta3-gamma11 comple
Functions: heterotrimeric G-protein complex; signal transduction; regulation of G protein-coupled receptor signaling pathway
